Dantrolene
Sus scrofa, Comparative Toxicogenomics Database, MeSH D003620

Dantrolene results in decreased activity of protein:
- RYR1 (PMID 11278295)

Interactions in context:
- 5'-adenylyl (beta,gamma-methylene)diphosphonate affects the reaction [Dantrolene results in decreased activity of RYR1 protein] (PMID 11278295)
- Dantrolene inhibits the reaction [Caffeine promotes the reaction [Ryanodine binds to RYR1 protein]] (PMID 11278295)
- Dantrolene inhibits the reaction [Caffeine promotes the reaction [Ryanodine binds to RYR1 protein mutant form]] (PMID 11278295)
- Dantrolene inhibits the reaction [Caffeine results in increased activity of RYR1 protein] (PMID 11278295)
- Dantrolene inhibits the reaction [Caffeine results in increased activity of RYR1 protein mutant form] (PMID 11278295)
- Dantrolene inhibits the reaction [Calcium results in increased activity of RYR1 protein] (PMID 11278295)
- [Dantrolene inhibits the reaction [Calcium results in increased activity of RYR1 protein]] which results in decreased secretion of Calcium (PMID 11278295)
- Dantrolene inhibits the reaction [Ryanodine binds to RYR1 protein] (PMID 11278295)
- Dantrolene inhibits the reaction [Ryanodine binds to RYR1 protein mutant form] (PMID 11278295)
- Dantrolene inhibits the reaction [Strontium promotes the reaction [Ryanodine binds to RYR1 protein]] (PMID 11278295)
